3,3'-dimethylbisphenol A
Rattus norvegicus, Comparative Toxicogenomics Database, MeSH C000730511

Effects on cell and tissue processes:
- 3,3'-dimethylbisphenol A results in decreased testosterone dehydrogenase [NAD(P)] activity, in Placenta, Microsomes (PMID 39313105)
